HNRNPH3: pathway-derived functional interactions
Reactome functional interaction network. Organism: Homo sapiens.

HNRNPH3 is acted on by [expression control] TAF1.